Organism: Saccharomyces cerevisiae S288C
Source: CYC2008 curated catalogue

Subunits:
- SAP190
- SIT4

Method: Affinity Capture-Western
References: PMID 8649382

Complex: Sap190p/Sit4p complex